Ortholog: [histone H4]-lysine20 N-methyltransferase SETD8
KEGG ortholog K11428
Symbol: SETD8
EC: 2.1.1.361

Reactions catalysed:
- Protein lysine + S-Adenosyl-L-methionine <=> Protein N6-methyl-L-lysine + S-Adenosyl-L-homocysteine (R03875)

Pathways:
- Lysine degradation (map00310)
- Metabolic pathways (map01100)

Functional classification:
- KEGG Orthology (KO) > Brite Hierarchies > Protein families: genetic information processing > Chromosome and associated proteins
- Enzymes > 2. Transferases > 2.1  Transferring one-carbon groups > 2.1.1  Methyltransferases > 2.1.1.361  [histone H4]-lysine20 N-methyltransferase
- Chromosome and associated proteins > Eukaryotic type > Histone modification proteins > HMTs (histone methyltransferases) > HKMTs (histone lysine methyltransferases)

Genes in model organisms:
- Homo sapiens (human): KMT5A
- Mus musculus (house mouse): Kmt5a
- Drosophila melanogaster (fruit fly): Set8
- Caenorhabditis elegans (nematode): set-1
- Rattus norvegicus (rat): Kmt5al2, Kmt5al1, Kmt5al3, Kmt5a
- Danio rerio (zebrafish): kmt5ab, kmt5aa

Cross-references:
- GO: 0042799

References:
- Couture JF et al. Structural and functional analysis of SET8, a histone H4 Lys-20 methyltransferase. Genes Dev 19:1455-65 (2005) doi:10.1101/gad.1318405
